bltR regulon
Bacillus subtilis 168, SubtiWiki

transcriptional regulator (MerR family)

Regulator gene: transcriptional regulator (polyamine metabolism)
Function: regulation of spermidine efflux and degradation
Locus: BSU_26580

Activated targets (2):
Operon blt-bltD
  - blt (BSU_26590), spermidine-efflux transporter
  - bltD (BSU_26600), spermidine/ spermine acetyltransferase
